EC 2.5.1.18: glutathione transferase (BRENDA) (part 9 of 27)
Variants in Rattus norvegicus: R77Q (site-directed mutagenesis, the mutant shows increased activity compared to the wild-type enzyme) [Hearne 2006]; chimeric enzymes constructed by homology-independent recombination of human GST T-1 and rat GST T2-2 exhibit very different substrate promiscuity profiles, and show a more defined relationship between evolved and promiscuous activities, overview [Griswold 2006]; E80Q (7% residual activity compared to the wild type enzyme) [Busenlehner 2007]; H75Q (34% residual activity compared to the wild type enzyme) [Busenlehner 2007]; N77T (inactive) [Busenlehner 2007]; R113K (5% residual activity compared to the wild type enzyme) [Busenlehner 2007]; R63A (30% increased activity compared to the wild type enzyme) [Busenlehner 2007]; R72A (42% residual activity compared to the wild type enzyme) [Busenlehner 2007]; R73Q (57% residual activity compared to the wild type enzyme) [Busenlehner 2007]; S30A (400% increased activity compared to the wild type enzyme) [Busenlehner 2007]; T64V (280% increased activity compared to the wild type enzyme) [Busenlehner 2007]
Subunits in Rattus norvegicus: more than one subunit [Morgenstern 1982]; dimer [Jakoby 1977, Misquitta 2005, Torres-Rivera 2008a]; dimer (2 * 26000, SDS-PAGE) [Meyer 1985, Guthenberg 1985, Reddy 1983a]; dimer (2 * 24400, SDS-PAGE) [Reddy 1984]; dimer (dimer composed of two of the following subunits: Ya MW 23000, Yb MW 23500, Yc MW 25000, SDS-PAGE) [Ketterer 1982]; dimer (2 * 23500, SDS-PAGE) [Friedberg 1983]; homology modeling of recombinant isozyme GSTA1-1 with and without bound inhibitor 2,3,5,6-tetrachloro-1,4-benzoquinone [O'Sullivan 2006]; dimer (wild-type isozyme GST-M1-1, homodimer, crystal structure determination) [Hearne 2006]; monomer (mutant isozyme GST-M1, crystal structure determination) [Hearne 2006]; molecular structure modeling, the wild-type dimeric form is not required for catalytic activity, overview [Hearne 2006]; trimer [Busenlehner 2007]; trimer (native MGST1 binds three GSH molecules per trimer but with different affinities for GSH, it possesses only one high affinity catalytically competent site per trimer, nanoelectrospray mass spectrometric analysis, overview) [Alander 2009]; the substrate recognition H-site is formed by several segments of amino acid residues located in separate regions of the primary structure. The C-terminal helix of the protein serves as a lid over the active site, and contributes several residues to the H-site, molecular modeling, overview [Shokeer 2010]; quantitative structure-activity relationship analyses, calculation, overview [Appiah-Opong 2009]; x * about 30000, SDS-PAGE [Heydel 2019]
Molecular weight in Rattus norvegicus: 14000 Da (SDS-PAGE) [Morgenstern 1982]; 45000-49000 Da [Habig 1981a]; 45000 Da [Jakoby 1977]; 26000 Da (2 * 26000, SDS-PAGE) [Meyer 1985, Guthenberg 1985, Reddy 1983a]; 24400 Da (2 * 24400, SDS-PAGE) [Reddy 1984]; 49000-54000 Da (gel filtration) [Reddy 1983a]; 23500 Da (2 * 23500, SDS-PAGE) [Friedberg 1983]; 45000 Da (gel filtration) [Friedberg 1983, Kraus 1980]; 45000 Da (isoenzymes 1 and 2.2) [Kraus 1980]; 88000 Da (gel filtration, isoenzyme 2.1) [Kraus 1980]; monomer-dimer equilibrium and average molecular weights with and without bound glutathione at different concentrations of KBr, overview [Hearne 2006]; 50000 Da (about, recombinant wild-type enzyme, analytical ultracentrifugation) [Hearne 2006]
pH optimum in Rattus norvegicus: 6.5-8 [Morgenstern 1983]; 7.5 [Kraus 1980]; 7 (assay at) [O'Sullivan 2006, Imaizumi 2011]; 6.5 (assay at) [Hearne 2006, Letelier 2006, Alander 2009, Appiah-Opong 2009]; 7.4 (assay at) [Cannady 2006]; 6.5-8 (assay at, dependent on the substrate) [Shokeer 2010]; 6-7.1 (assay at) [Fabrini 2011]
Temperature optimum in Rattus norvegicus: 30 °C (assay at) [Alin 1985, Shokeer 2010]; 25 °C (assay at) [O'Sullivan 2006, Hearne 2006, Letelier 2006]; 37 °C (assay at) [Cannady 2006, Letelier 2010]; 24 °C (assay at) [Appiah-Opong 2009]
Thermal stability in Rattus norvegicus: 100 °C (complete inactivation after 10 min) [Friedberg 1979]
Stability in Rattus norvegicus: guanidine hydrochloride, 6 M, denaturation [Jakoby 1977]; loss of activity during purification due to irreversible inactivation [Reddy 1983a]; 72 h, 10°C, pH 6.5, 0-3 M KBr, purified recombinant wild-type enzyme [Hearne 2006]
Storage in Rattus norvegicus: -70°C, stable for several months [Habig 1981a]; -70°C, pH 7, 10% glycerol [Friedberg 1983]
Cloning in Rattus norvegicus: expression of wild-type and mutant enzymes in Escherichia coli strain JM105 [Hearne 2006]; recombinant expression of wild-type and mutants as His6-tagged enzymes [Griswold 2006]; expressed in Escherichia coli [Kurtovic 2008a]; expressed in Escherichia coli BL21(DE3)pLysSL cells [Busenlehner 2007]; expressed in Escherichia coli XL-1 Blue cells [Kurtovic 2008b]; expression of His-tagged wild-type enzyme in Escherichia coli strain XL1-Blue [Shokeer 2010]; expressed in Escherichia coli BL21(DE3) cells [Heydel 2019]
Purification in Rattus norvegicus: 36fold [Morgenstern 1982]; isoenzyme A, AA, B, C and E [Habig 1981a]; isoenzyme 7-7 [Meyer 1985]; 7 major isoenzymes [Alin 1985]; 90% pure [Guthenberg 1985]; 79fold [Satoh 1985]; isoenzyme A and C [Pattinson 1981]; 200fold, isoenzyme A, B and C [Guthenberg 1979]; homogeneity, anionic enzyme [Reddy 1983a]; homogeneity [Friedberg 1983]; transferase 1, 2.1 and 2.2 [Kraus 1980]; native alpha class isozymes GSTA2-2, GSTA1-2 and GSTA1-1 from kidney by anion exchange and glutathione affinity chromatography, followed by another step of ion exchange chromatography [O'Sullivan 2006]; native enzyme partially by subcellular fractionation [Letelier 2006]; nickel-immobilized metal ion affinity chromatography [Kurtovic 2008a]; Ni-IMAC affinity column chromatography [Kurtovic 2008b]; recombinant His-tagged wild-type enzyme from Escherichia coli strain XL1-Blue by nickel affinity chromatography [Shokeer 2010]; native enzyme partially by mitochondrion isolation [Imaizumi 2011]; GST Trap column chromatography [Heydel 2019]
Names used in Rattus norvegicus: overview of nomenclature of rat glutathione transferase isoenzymes [Jakoby 1985]; glutathione S-transferase A1-1 [Misquitta 2005]; alpha class glutathione transferase [O'Sullivan 2006, Kurtovic 2008b]; GST [O'Sullivan 2006, Hearne 2006, Letelier 2006, Griswold 2006, Torres-Rivera 2008a, Letelier 2010, Appiah-Opong 2009, Fabrini 2011, Dobritzsch 2020]; mu glutathione transferase [Hearne 2006]; glutathione S-transferase [Letelier 2006, Cannady 2006, Torres-Rivera 2008a, Kurtovic 2008a, Letelier 2010, Appiah-Opong 2009, Dobritzsch 2020, Heydel 2019]; cGST [Cannady 2006]; GST A2-2 (isozyme) [Kurtovic 2008a]; GST A3-3 (isozyme) [Kurtovic 2008a]; MGST1 [Busenlehner 2007, Alander 2009]; microsomal glutathione transferase-1 (membrane-bound enzyme with both glutathione transferase and hydroperoxidase activities) [Busenlehner 2007]; GSTA2-2 (isozyme) [Kurtovic 2008b]; GSTA3-3 (isozyme) [Kurtovic 2008b]; microsomal glutathione transferase 1 [Alander 2009]; MGST1 that belongs to the membrane associated proteins in eicosanoid and glutathione metabolism, MAPEG, superfamily [Alander 2009]; GST T1-1 [Shokeer 2010]; theta class glutathione transferase T1-1 [Shokeer 2010]; theta class GST [Shokeer 2010]; mtMGST1 [Imaizumi 2011]; alpha GST [Fabrini 2011]; Mu GST [Fabrini 2011]; Omega class GST [Fabrini 2011]; GSTM2 (isoform) [Heydel 2019]

Protein in Anopheles dirus: enzyme form AdGSTD4-4 [Wongsantichon 2003]; studied in [Vararattanavech 2006, Wongtrakul 2005]; GST adgstD4-4 [Wongsantichon 2006]; Q9GN60 [Lerksuthirat 2008]; Q9GN60 (isozyme adGSTD4-4) [Wongsantichon 2010]
Reaction and mechanism in Anopheles dirus: RX + glutathione = HX + R-S-glutathione (active site structure: Tyr111 indirectly stabilizes glutathione binding, Tyr119 modulates hydrophobic substrate binding, and Phe123 indirectly modulates catalysis. An aromatic zipper in the H-site contributing a network of aromatic pi-pi interactions. Several residues of the cluster directly interact with the hydrophobic substrate while others indirectly maintain conformational stability of the dimeric structure through the C-terminal domain II) [Wongsantichon 2010]
Natural substrates and products in Anopheles dirus: the enzyme is involved in phase II detoxication processes by conjugation of a thiol group from reduced glutathione to an electrophilic centre of diverse xenobiotic compounds, producing less reactive and more polar substances in order to facilitate elimination from cells [Wongsantichon 2006]
Substrates and products in Anopheles dirus: 1-chloro-2,4-dinitrobenzene + glutathione -> S-(2,4-dinitrophenyl)glutathione + HCl [Wongsantichon 2003]; reduced glutathione + 1,2-dichloro-4-nitrobenzene -> ? [Vararattanavech 2006]; reduced glutathione + 1-chloro-2,4-dinitrobenzene -> S-2,4-dinitrophenylglutathione + HCl [Vararattanavech 2006, Wongtrakul 2005]; reduced glutathione + 4-nitrobenzyl chloride -> ? [Vararattanavech 2006, Wongtrakul 2005]; reduced glutathione + 4-nitrophenethyl bromide -> ? [Vararattanavech 2006, Wongtrakul 2005]; reduced glutathione + ethacrynic acid -> ? [Vararattanavech 2006, Wongtrakul 2005]; glutathione + 1,2-dichloro-4-nitrobenzene -> ? (weak substrate) [Lerksuthirat 2008]; glutathione + 1-chloro-2,4-dinitrobenzene -> S-(2,4-dinitrophenyl)-glutathione + HCl (best substrate) [Lerksuthirat 2008]; glutathione + 4-nitrobenzyl chloride -> ? (weak substrate) [Lerksuthirat 2008]; glutathione + 4-nitrophenethyl bromide -> ? (weak substrate) [Lerksuthirat 2008]; glutathione + ethacrynic acid -> ? (weak substrate) [Lerksuthirat 2008]; 1,2-dichloro-4-nitrobenzene + glutathione -> S-(2-chloro-4-nitro-phenyl)glutathione + HCl (binding structure with wild-type and mutant Y119E and F123A enzymes, overview) [Wongsantichon 2010]; 1-chloro-2,4-dinitrobenzene + glutathione -> S-(2,4-dinitrophenyl)-glutathione + HCl (Tyr119 not only plays a role in hydrophobic substrate binding but also in packing of the active site pocket, which influences chemical interactions involved in enzyme catalysis) [Wongsantichon 2010]; 4-nitrobenzyl chloride + glutathione -> S-(4-nitrobenzyl)glutathione + HCl [Wongsantichon 2010]; 4-nitrophenethyl bromide + glutathione -> S-(4-nitrophenyl)glutathione + HBr [Wongsantichon 2010]; ethacrynic acid + glutathione -> ? [Wongsantichon 2010]; positive cooperativity upon GSH binding indicating that the residue replacement affects the communication between subunits of the dimeric enzyme [Wongsantichon 2010]
Inhibitors (-) in Anopheles dirus: 1,2-dichloro-4-nitrobenzene (1 mM, 53.3% inhibition of wild-type enzyme, 40.4% of mutant enzyme H144A, 42.4% of mutant enzyme V147A, 54.3% of mutant enzyme V147L, 35.9% of mutant enzyme R96A) [Wongtrakul 2005]; 4-nitrobenzyl chloride (1 mM, 50.5% inhibition of wild-type enzyme, 43.9% of mutant enzyme H144A, 40.8% of mutant enzyme V147A, 47.9% of mutant enzyme V147L, 30.8% of mutant enzyme R96A) [Wongtrakul 2005]; 4-nitrophenethyl bromide (0.1 mM, 40.1% inhibition of wild-type enzyme, 23.6% of mutant enzyme H144A, 19.5% of mutant enzyme V147A, 31.4% of mutant enzyme V147L, 27.3% of mutant enzyme R96A) [Wongtrakul 2005]; cumene hydroperoxide (2.5 mM, 43.3% inhibition of wild-type enzyme, 27% of mutant enzyme H144A, 50.6% of mutant enzyme V147A, 41.5% of mutant enzyme V147L, 48.1% of mutant enzyme R96A) [Wongtrakul 2005]; deltamethrin (0.01 mM, 65.4% inhibition of wild-type enzyme, 44.2% of mutant enzyme H144A, 59.5% of mutant enzyme V147A, 66.1% of mutant enzyme V147L, 88.6% of mutant enzyme R96A) [Wongtrakul 2005]; Ethacrynic acid (0.001 mM, 35.3% inhibition of wild-type enzyme, 32.7% of mutant enzyme H144A, 27.8% of mutant enzyme V147A, 23.0% of mutant enzyme V147L, 29.1% of mutant enzyme R96A) [Wongtrakul 2005]; permethrin (0.01 mM, 51.1% inhibition of wild-type enzyme, 38.8% of mutant enzyme H144A, 53.1% of mutant enzyme V147A, 49% of mutant enzyme V147L, 65.5% of mutant enzyme R96A) [Wongtrakul 2005]; S-hexyl glutathione (0.01 mM, 21.7% inhibition of wild-type enzyme, 23% of mutant enzyme H144A, 10.8% of mutant enzyme V147A, 24.2% of mutant enzyme V147L, 14.7% of mutant enzyme R96A) [Wongtrakul 2005]; S-hexyl-glutathione (binding structure with wild-type and mutant Y119E and F123A enzymes, overview) [Wongsantichon 2010]
KM in Anopheles dirus: 0.49 mM for 1-chloro-2,4-dinitrobenzene (mutant enzyme L103I) [Wongsantichon 2003]; 0.62 mM for 1-chloro-2,4-dinitrobenzene (mutant enzyme L103A) [Wongsantichon 2003]; 0.7 mM for GSH (wild-type enzyme) [Wongsantichon 2003]; 0.72 mM for 1-chloro-2,4-dinitrobenzene (mutant enzyme L103E) [Wongsantichon 2003]; 0.76 mM for 1-chloro-2,4-dinitrobenzene (wild-type enzyme) [Wongsantichon 2003]; 0.77 mM for 1-chloro-2,4-dinitrobenzene (mutant enzyme L103N) [Wongsantichon 2003]; 0.91 mM for 1-chloro-2,4-dinitrobenzene (mutant enzyme L103M) [Wongsantichon 2003]; 3.42 mM for GSH (mutant enzyme L103E) [Wongsantichon 2003]; 3.7 mM for GSH (mutant enzyme L103I) [Wongsantichon 2003]; 6.38 mM for GSH (mutant enzyme L103M) [Wongsantichon 2003]; 24 mM for GSH (mutant enzyme L103A) [Wongsantichon 2003]; 37.4 mM for GSH (mutant enzyme L103N) [Wongsantichon 2003]; 0.3 mM for reduced glutathione (mutant enzyme I52L) [Vararattanavech 2006]; 0.31 mM for reduced glutathione (mutant enzyme L6A) [Vararattanavech 2006]; 0.32 mM for 1-chloro-2,4-dinitrobenzene (mutant enzyme I52A) [Vararattanavech 2006]; 0.42 mM for reduced glutathione (mutant enzyme L33I) [Vararattanavech 2006]; 0.5 mM for 1-chloro-2,4-dinitrobenzene (wild-type enzyme) [Vararattanavech 2006]; 0.5 mM for reduced glutathione (wild-type enzyme) [Vararattanavech 2006]; 0.52 mM for 1-chloro-2,4-dinitrobenzene (mutant enzyme A35R) [Vararattanavech 2006]; 0.54 mM for 1-chloro-2,4-dinitrobenzene (mutant enzyme E37A) [Vararattanavech 2006]; 0.57 mM for 1-chloro-2,4-dinitrobenzene (mutant enzyme K42A) [Vararattanavech 2006]; 0.58 mM for 1-chloro-2,4-dinitrobenzene (mutant enzyme E37Q) [Vararattanavech 2006]; 0.62 mM for 1-chloro-2,4-dinitrobenzene (mutant enzyme K40A) [Vararattanavech 2006]; 0.63 mM for reduced glutathione (mutant enzyme K42A) [Vararattanavech 2006]; 0.73 mM for reduced glutathione (mutant enzyme A35R) [Vararattanavech 2006]; 0.73 mM for 1-chloro-2,4-dinitrobenzene (mutant enzyme L33I) [Vararattanavech 2006]; 0.74 mM for 1-chloro-2,4-dinitrobenzene (mutant enzyme I52L) [Vararattanavech 2006]; 0.77 mM for 1-chloro-2,4-dinitrobenzene (mutant enzyme T31A) [Vararattanavech 2006]; 0.81 mM for 1-chloro-2,4-dinitrobenzene (mutant enzyme L33Y) [Vararattanavech 2006]; 1.1 mM for reduced glutathione (mutant enzyme L33Y) [Vararattanavech 2006]; 1.14 mM for reduced glutathione (mutant enzyme K40A) [Vararattanavech 2006]; 1.17 mM for 1-chloro-2,4-dinitrobenzene (mutant enzyme L33A) [Vararattanavech 2006]
KM in Anopheles dirus: 1.3 mM for 1-chloro-2,4-dinitrobenzene (mutant enzyme L33F) [Vararattanavech 2006]; 1.49 mM for 1-chloro-2,4-dinitrobenzene (mutant enzyme L6A) [Vararattanavech 2006]; 1.85 mM for reduced glutathione (mutant enzyme E37A) [Vararattanavech 2006]; 2.26 mM for reduced glutathione (mutant enzyme E37Q) [Vararattanavech 2006]; 2.42 mM for reduced glutathione (mutant enzyme L33F) [Vararattanavech 2006]; 7.04 mM for reduced glutathione (mutant enzyme I52A) [Vararattanavech 2006]; 8.2 mM for reduced glutathione (mutant enzyme L33A) [Vararattanavech 2006]; 11.4 mM for reduced glutathione (mutant enzyme T31A) [Vararattanavech 2006]; 0.07 mM for 1-chloro-2,4-dinitrobenzene (25-27°C, pH 6.5, mutant enzyme D150S) [Wongtrakul 2005]; 0.08 mM for 1-chloro-2,4-dinitrobenzene (25-27°C, pH 6.5, mutant enzyme D150A) [Wongtrakul 2005]; 0.09 mM for 1-chloro-2,4-dinitrobenzene (25-27°C, pH 6.5, mutant enzyme D150Y) [Wongtrakul 2005]; 0.13 mM for 1-chloro-2,4-dinitrobenzene (25-27°C, pH 6.5, wild-type enzyme) [Wongtrakul 2005]; 0.14 mM for 1-chloro-2,4-dinitrobenzene (25-27°C, pH 6.5, mutant enzyme H144A) [Wongtrakul 2005]; 0.17 mM for reduced glutathione (25-27°C, pH 6.5, mutant enzyme D150S) [Wongtrakul 2005]; 0.19 mM for 1-chloro-2,4-dinitrobenzene (25-27°C, pH 6.5, mutant enzyme V147A) [Wongtrakul 2005]; 0.2 mM for 1-chloro-2,4-dinitrobenzene (25-27°C, pH 6.5, mutant enzyme V147L) [Wongtrakul 2005]; 0.21 mM for reduced glutathione (25-27°C, pH 6.5, mutant enzyme D150Y) [Wongtrakul 2005]; 0.26 mM for reduced glutathione (25-27°C, pH 6.5, mutant enzyme V147A) [Wongtrakul 2005]; 0.29 mM for reduced glutathione (25-27°C, pH 6.5, wild-type enzyme) [Wongtrakul 2005]; 0.33 mM for reduced glutathione (25-27°C, pH 6.5, mutant enzyme D150A) [Wongtrakul 2005]; 0.34 mM for reduced glutathione (25-27°C, pH 6.5, mutant enzyme V147L) [Wongtrakul 2005]; 0.37 mM for reduced glutathione (25-27°C, pH 6.5, mutant enzyme H144A) [Wongtrakul 2005]; 0.38 mM for 1-chloro-2,4-dinitrobenzene (25-27°C, pH 6.5, mutant enzyme R96A) [Wongtrakul 2005]; 2.75 mM for reduced glutathione (25-27°C, pH 6.5, mutant enzyme R96A) [Wongtrakul 2005]; 0.01 mM for Ethacrynic acid (mutant enzyme Y215S, in 0.1 M phosphate buffer pH 6.5) [Lerksuthirat 2008]; 0.032 mM for Ethacrynic acid (mutant enzyme Y215A, in 0.1 M phosphate buffer pH 6.5) [Lerksuthirat 2008]; 0.037 mM for Ethacrynic acid (mutant enzyme Q112A, in 0.1 M phosphate buffer pH 6.5) [Lerksuthirat 2008]; 0.065 mM for Ethacrynic acid (wild type enzyme, in 0.1 M phosphate buffer pH 6.5) [Lerksuthirat 2008]
KM in Anopheles dirus: 0.1 mM for Ethacrynic acid (mutant enzyme F212L, in 0.1 M phosphate buffer pH 6.5) [Lerksuthirat 2008]; 0.33 mM for glutathione (mutant enzyme T174A, in 0.1 M phosphate buffer pH 6.5) [Lerksuthirat 2008]; 0.35 mM for 1-chloro-2,4-dinitrobenzene (mutant enzyme Y215F, in 0.1 M phosphate buffer pH 6.5) [Lerksuthirat 2008]; 0.38 mM for glutathione (mutant enzyme F212E, in 0.1 M phosphate buffer pH 6.5) [Lerksuthirat 2008]; 0.44 mM for 1-chloro-2,4-dinitrobenzene (mutant enzyme F212L, in 0.1 M phosphate buffer pH 6.5) [Lerksuthirat 2008]; 0.45 mM for 1-chloro-2,4-dinitrobenzene (mutant enzyme Q112A, in 0.1 M phosphate buffer pH 6.5) [Lerksuthirat 2008]; 0.48 mM for glutathione (mutant enzyme F212Y, in 0.1 M phosphate buffer pH 6.5) [Lerksuthirat 2008]; 0.52 mM for 1-chloro-2,4-dinitrobenzene (mutant enzyme R214A, in 0.1 M phosphate buffer pH 6.5) [Lerksuthirat 2008]; 0.53 mM for glutathione (mutant enzyme F212H, in 0.1 M phosphate buffer pH 6.5) [Lerksuthirat 2008]; 0.53 mM for 1-chloro-2,4-dinitrobenzene (wild type enzyme, in 0.1 M phosphate buffer pH 6.5) [Lerksuthirat 2008]; 0.6 mM for glutathione (mutant enzyme Q112A, in 0.1 M phosphate buffer pH 6.5) [Lerksuthirat 2008]; 0.62 mM for glutathione (mutant enzyme R214A, in 0.1 M phosphate buffer pH 6.5) [Lerksuthirat 2008]; 0.64 mM for 1-chloro-2,4-dinitrobenzene (mutant enzyme Y215H, in 0.1 M phosphate buffer pH 6.5) [Lerksuthirat 2008]; 0.65 mM for glutathione (mutant enzyme F212A, in 0.1 M phosphate buffer pH 6.5) [Lerksuthirat 2008]; 0.67 mM for glutathione (mutant enzyme F212W, in 0.1 M phosphate buffer pH 6.5) [Lerksuthirat 2008]; 0.7 mM for glutathione (wild type enzyme, in 0.1 M phosphate buffer pH 6.5) [Lerksuthirat 2008]; 0.73 mM for glutathione (mutant enzyme Y215A, in 0.1 M phosphate buffer pH 6.5) [Lerksuthirat 2008]; 0.76 mM for glutathione (mutant enzyme Y215E, in 0.1 M phosphate buffer pH 6.5) [Lerksuthirat 2008]; 0.78 mM for glutathione (mutant enzyme Y215S, in 0.1 M phosphate buffer pH 6.5) [Lerksuthirat 2008]; 0.85 mM for glutathione (mutant enzyme F216A, in 0.1 M phosphate buffer pH 6.5) [Lerksuthirat 2008]; 0.85 mM for glutathione (mutant enzyme Y215F, in 0.1 M phosphate buffer pH 6.5) [Lerksuthirat 2008]; 0.88 mM for 1-chloro-2,4-dinitrobenzene (mutant enzyme Y215E, in 0.1 M phosphate buffer pH 6.5) [Lerksuthirat 2008]; 0.93 mM for 1-chloro-2,4-dinitrobenzene (mutant enzyme Y215A, in 0.1 M phosphate buffer pH 6.5) [Lerksuthirat 2008]; 0.99 mM for glutathione (mutant enzyme Y215H, in 0.1 M phosphate buffer pH 6.5) [Lerksuthirat 2008]
KM in Anopheles dirus: 1.01 mM for 1-chloro-2,4-dinitrobenzene (mutant enzyme Y215S, in 0.1 M phosphate buffer pH 6.5) [Lerksuthirat 2008]; 1.77 mM for 1-chloro-2,4-dinitrobenzene (mutant enzyme F212Y, in 0.1 M phosphate buffer pH 6.5) [Lerksuthirat 2008]; 1.78 mM for 1-chloro-2,4-dinitrobenzene (mutant enzyme F212W, in 0.1 M phosphate buffer pH 6.5) [Lerksuthirat 2008]; 1.92 mM for 1-chloro-2,4-dinitrobenzene (mutant enzyme F216A, in 0.1 M phosphate buffer pH 6.5) [Lerksuthirat 2008]; 2.03 mM for glutathione (mutant enzyme F212L, in 0.1 M phosphate buffer pH 6.5) [Lerksuthirat 2008]; 2.35 mM for 1-chloro-2,4-dinitrobenzene (mutant enzyme F212H, in 0.1 M phosphate buffer pH 6.5) [Lerksuthirat 2008]; 2.37 mM for 1-chloro-2,4-dinitrobenzene (mutant enzyme T174A, in 0.1 M phosphate buffer pH 6.5) [Lerksuthirat 2008]; 3.06 mM for 1-chloro-2,4-dinitrobenzene (mutant enzyme F212A, in 0.1 M phosphate buffer pH 6.5) [Lerksuthirat 2008]; 3.69 mM for 1-chloro-2,4-dinitrobenzene (mutant enzyme F212E, in 0.1 M phosphate buffer pH 6.5) [Lerksuthirat 2008]; positive cooperativity for GSH and 1-chloro-2,4-dinitrobenzene, respectively, steady-state kinetics of wild-type and mutant enzymes, overview [Wongsantichon 2010]
kcat in Anopheles dirus: 18.6 s-1 for GSH (wild-type enzyme) [Wongsantichon 2003]; 18.6 s-1 for 1-chloro-2,4-dinitrobenzene (wild-type enzyme) [Wongsantichon 2003]; 19.78 s-1 for GSH (mutant enzyme L103A) [Wongsantichon 2003]; 19.78 s-1 for 1-chloro-2,4-dinitrobenzene (mutant enzyme L103A) [Wongsantichon 2003]; 21.94 s-1 for GSH (mutant enzyme L103N) [Wongsantichon 2003]; 21.94 s-1 for 1-chloro-2,4-dinitrobenzene (mutant enzyme L103N) [Wongsantichon 2003]; 30.16 s-1 for GSH (mutant enzyme L103M) [Wongsantichon 2003]; 30.16 s-1 for 1-chloro-2,4-dinitrobenzene (mutant enzyme L103M) [Wongsantichon 2003]; 31.9 s-1 for GSH (mutant enzyme L103E) [Wongsantichon 2003]; 31.9 s-1 for 1-chloro-2,4-dinitrobenzene (mutant enzyme L103E) [Wongsantichon 2003]; 36.21 s-1 for GSH (mutant enzyme L103I) [Wongsantichon 2003]; 36.21 s-1 for 1-chloro-2,4-dinitrobenzene (mutant enzyme L103I) [Wongsantichon 2003]; 0.14 s-1 for 1-chloro-2,4-dinitrobenzene (mutant enzyme L33Y) [Vararattanavech 2006]; 0.14 s-1 for reduced glutathione (mutant enzyme L33Y) [Vararattanavech 2006]; 0.26 s-1 for 1-chloro-2,4-dinitrobenzene (mutant enzyme I52A) [Vararattanavech 2006]; 0.26 s-1 for reduced glutathione (mutant enzyme I52A) [Vararattanavech 2006]; 0.65 s-1 for 1-chloro-2,4-dinitrobenzene (mutant enzyme L33F) [Vararattanavech 2006]; 0.65 s-1 for reduced glutathione (mutant enzyme L33F) [Vararattanavech 2006]; 9.7 s-1 for 1-chloro-2,4-dinitrobenzene (mutant enzyme L33A) [Vararattanavech 2006]; 9.7 s-1 for reduced glutathione (mutant enzyme L33A) [Vararattanavech 2006]; 9.73 s-1 for 1-chloro-2,4-dinitrobenzene (mutant enzyme T31A) [Vararattanavech 2006]; 9.73 s-1 for reduced glutathione (mutant enzyme T31A) [Vararattanavech 2006]; 17.7 s-1 for 1-chloro-2,4-dinitrobenzene (mutant enzyme L6A) [Vararattanavech 2006]; 17.7 s-1 for reduced glutathione (mutant enzyme L6A) [Vararattanavech 2006]; 18.3 s-1 for 1-chloro-2,4-dinitrobenzene (mutant enzyme I52L) [Vararattanavech 2006]; 18.3 s-1 for reduced glutathione (mutant enzyme I52L) [Vararattanavech 2006]; 20.4 s-1 for 1-chloro-2,4-dinitrobenzene (mutant enzyme E37A) [Vararattanavech 2006]; 20.4 s-1 for reduced glutathione (mutant enzyme E37A) [Vararattanavech 2006]; 21.5 s-1 for 1-chloro-2,4-dinitrobenzene (mutant enzyme K40A) [Vararattanavech 2006]; 21.5 s-1 for reduced glutathione (mutant enzyme K40A) [Vararattanavech 2006]; 22.2 s-1 for 1-chloro-2,4-dinitrobenzene (mutant enzyme L33I) [Vararattanavech 2006]; 22.2 s-1 for reduced glutathione (mutant enzyme L33I) [Vararattanavech 2006]
kcat in Anopheles dirus: 22.4 s-1 for 1-chloro-2,4-dinitrobenzene (mutant enzyme A35R) [Vararattanavech 2006]; 22.4 s-1 for reduced glutathione (mutant enzyme A35R) [Vararattanavech 2006]; 26.1 s-1 for 1-chloro-2,4-dinitrobenzene (wild-type enzyme) [Vararattanavech 2006]; 26.1 s-1 for reduced glutathione (wild-type enzyme) [Vararattanavech 2006]; 26.3 s-1 for 1-chloro-2,4-dinitrobenzene (mutant enzyme E37Q) [Vararattanavech 2006]; 26.3 s-1 for reduced glutathione (mutant enzyme E37Q) [Vararattanavech 2006]; 26.5 s-1 for 1-chloro-2,4-dinitrobenzene (mutant enzyme K42A) [Vararattanavech 2006]; 26.5 s-1 for reduced glutathione (mutant enzyme K42A) [Vararattanavech 2006]; 21.6 s-1 for 1-chloro-2,4-dinitrobenzene (25-27°C, pH 6.5, mutant enzyme V147L) [Wongtrakul 2005]; 21.6 s-1 for reduced glutathione (25-27°C, pH 6.5, mutant enzyme V147L) [Wongtrakul 2005]; 24.9 s-1 for 1-chloro-2,4-dinitrobenzene (25-27°C, pH 6.5, mutant enzyme V147A) [Wongtrakul 2005]; 24.9 s-1 for reduced glutathione (25-27°C, pH 6.5, mutant enzyme V147A) [Wongtrakul 2005]; 25.2 s-1 for 1-chloro-2,4-dinitrobenzene (25-27°C, pH 6.5, wild-type enzyme) [Wongtrakul 2005]; 25.2 s-1 for reduced glutathione (25-27°C, pH 6.5, wild-type enzyme) [Wongtrakul 2005]; 27.8 s-1 for 1-chloro-2,4-dinitrobenzene (25-27°C, pH 6.5, mutant enzyme D150S) [Wongtrakul 2005]; 27.8 s-1 for reduced glutathione (25-27°C, pH 6.5, mutant enzyme D150S) [Wongtrakul 2005]; 29.1 s-1 for 1-chloro-2,4-dinitrobenzene (25-27°C, pH 6.5, mutant enzyme H144A) [Wongtrakul 2005]; 29.1 s-1 for reduced glutathione (25-27°C, pH 6.5, mutant enzyme H144A) [Wongtrakul 2005]; 29.5 s-1 for 1-chloro-2,4-dinitrobenzene (25-27°C, pH 6.5, mutant enzyme D150Y) [Wongtrakul 2005]; 29.5 s-1 for reduced glutathione (25-27°C, pH 6.5, mutant enzyme D150Y) [Wongtrakul 2005]; 31.7 s-1 for 1-chloro-2,4-dinitrobenzene (25-27°C, pH 6.5, mutant enzyme D150A) [Wongtrakul 2005]; 31.7 s-1 for reduced glutathione (25-27°C, pH 6.5, mutant enzyme D150A) [Wongtrakul 2005]; 46.8 s-1 for 1-chloro-2,4-dinitrobenzene (25-27°C, pH 6.5, mutant enzyme R96A) [Wongtrakul 2005]; 46.8 s-1 for reduced glutathione (25-27°C, pH 6.5, mutant enzyme R96A) [Wongtrakul 2005]; 0.2 s-1 for Ethacrynic acid (mutant enzyme F212L, in 0.1 M phosphate buffer pH 6.5) [Lerksuthirat 2008]; 0.28 s-1 for Ethacrynic acid (wild type enzyme, in 0.1 M phosphate buffer pH 6.5) [Lerksuthirat 2008]; 0.36 s-1 for Ethacrynic acid (mutant enzyme Q112A, in 0.1 M phosphate buffer pH 6.5) [Lerksuthirat 2008]
kcat in Anopheles dirus: 0.38 s-1 for Ethacrynic acid (mutant enzyme Y215S, in 0.1 M phosphate buffer pH 6.5) [Lerksuthirat 2008]; 0.4 s-1 for Ethacrynic acid (mutant enzyme Y215A, in 0.1 M phosphate buffer pH 6.5) [Lerksuthirat 2008]; 0.54 s-1 for 1-chloro-2,4-dinitrobenzene (mutant enzyme F212E, in 0.1 M phosphate buffer pH 6.5) [Lerksuthirat 2008]; 2.14 s-1 for 1-chloro-2,4-dinitrobenzene (mutant enzyme T174A, in 0.1 M phosphate buffer pH 6.5) [Lerksuthirat 2008]; 3.55 s-1 for 1-chloro-2,4-dinitrobenzene (mutant enzyme F212H, in 0.1 M phosphate buffer pH 6.5) [Lerksuthirat 2008]; 6.44 s-1 for 1-chloro-2,4-dinitrobenzene (mutant enzyme F212Y, in 0.1 M phosphate buffer pH 6.5) [Lerksuthirat 2008]; 8.85 s-1 for 1-chloro-2,4-dinitrobenzene (mutant enzyme F212W, in 0.1 M phosphate buffer pH 6.5) [Lerksuthirat 2008]; 12.6 s-1 for 1-chloro-2,4-dinitrobenzene (mutant enzyme Y215S, in 0.1 M phosphate buffer pH 6.5) [Lerksuthirat 2008]; 12.8 s-1 for 1-chloro-2,4-dinitrobenzene (mutant enzyme F216A, in 0.1 M phosphate buffer pH 6.5) [Lerksuthirat 2008]; 13.9 s-1 for 1-chloro-2,4-dinitrobenzene (mutant enzyme Y215A, in 0.1 M phosphate buffer pH 6.5) [Lerksuthirat 2008]; 14.9 s-1 for 1-chloro-2,4-dinitrobenzene (mutant enzyme F212A, in 0.1 M phosphate buffer pH 6.5) [Lerksuthirat 2008]; 17 s-1 for 1-chloro-2,4-dinitrobenzene (mutant enzyme Y215E, in 0.1 M phosphate buffer pH 6.5) [Lerksuthirat 2008]; 18.7 s-1 for 1-chloro-2,4-dinitrobenzene (mutant enzyme F212L, in 0.1 M phosphate buffer pH 6.5) [Lerksuthirat 2008]; 20.5 s-1 for 1-chloro-2,4-dinitrobenzene (mutant enzyme R214A, in 0.1 M phosphate buffer pH 6.5) [Lerksuthirat 2008]; 20.7 s-1 for 1-chloro-2,4-dinitrobenzene (mutant enzyme Y215H, in 0.1 M phosphate buffer pH 6.5) [Lerksuthirat 2008]; 26.4 s-1 for 1-chloro-2,4-dinitrobenzene (mutant enzyme Q112A, in 0.1 M phosphate buffer pH 6.5) [Lerksuthirat 2008]; 26.5 s-1 for 1-chloro-2,4-dinitrobenzene (wild type enzyme, in 0.1 M phosphate buffer pH 6.5) [Lerksuthirat 2008]; 35.7 s-1 for 1-chloro-2,4-dinitrobenzene (mutant enzyme Y215F, in 0.1 M phosphate buffer pH 6.5) [Lerksuthirat 2008]

References:
[Morgenstern 1983] Morgenstern, R.; DePierre, J.W. Microsomal glutathione transferase. Purification in unactivated form and further characterization of the activation process, substrate specificity and amino acid composition (1983), Eur. J. Biochem., 134, 591-597.
[Morgenstern 1982] Morgenstern, R.; Guthenberg, C.; DePierre, J.W. Microsomal glutathione S-transferase. Purification, initial characterization and demonstration that it is not identical to the cytosolic glutathione S-transferases A, B and C (1982), Eur. J. Biochem., 128, 243-248.
[Friedberg 1979] Friedberg, T.; Bentley, P.; Stasiecki, P.; Glatt, H.R.; Raphael, D.; Oesch, F. The identification, solubilization, and characterization of microsome-associated glutathione S-transferases (1979), J. Biol. Chem., 254, 12028-12033.
[Jakoby 1985] Jakoby, W.B. Glutathione transferases: an overview (1985), Methods Enzymol., 113, 495-499.
[Habig 1981a] Habig, W.H.; Jakoby, W.B. Glutathione S-transferases (rat and human) (1981), Methods Enzymol., 77, 218-231.
[Jakoby 1977] Jakoby, W.B.; Keen, J.H. A triple-threat in detoxification: the glutathione S-transferases (1977), Trends Biochem. Sci., 2, 229-231.
[Meyer 1985] Meyer, D.J.; Beale, D.; Tan, K.H.; Coles, B.; Ketterer, B. Glutathione transferases in primary rat hepatomas: the isolation of a form with GSH peroxidase activity (1985), FEBS Lett., 184, 139-143.
[Alin 1985] Alin, P.; Jensson, H.; Guthenberg, C.; Danielson, U.H.; Tahir, M.K.; Mannervik, B. Purification of major basic glutathione transferase isoenzymes from rat liver by use of affinity chromatography and fast protein liquid chromatofocusing (1985), Anal. Biochem., 146, 313-320.
[Guthenberg 1985] Guthenberg, C.; Alin, P.; Mannervik, B. Glutathione transferase from rat testis (1985), Methods Enzymol., 113, 507-510.
[Reddy 1984] Reddy, C.C.; Li, N.Q.; Tu, C.P.D. Identification of a new glutathione S-transferase from rat liver cytosol (1984), Biochem. Biophys. Res. Commun., 121, 1014-1020.
[Satoh 1985] Satoh, K.; Kitahara, A.; Soma, Y.; Inaba, Y.; Hatayama, I.; Sata, K. Purification, induction, and distribution of placental glutathione transferase: a new marker enzyme for preneoplastic cells in the rat chemical hepatocarcinogenesis (1985), Proc. Natl. Acad. Sci. USA, 82, 3964-3968.
[Pattinson 1981] Pattinson, N. Purification by affinity chromatography of glutathione S-transferases A and C from rat liver cytosol (1981), Anal. Biochem., 115, 424-427.
[Ketterer 1982] Ketterer, B.; Beale, D.; Meyer, D. The structure and multiple functions of glutathione transferases (1982), Biochem. Soc. Trans., 10, 82-84.
[Guthenberg 1979] Guthenberg, C.; Mannervik, B. Purification of glutathione S-transferases from rat lung by affinity chromatography. Evidence for an enzyme form absent in rat liver (1979), Biochem. Biophys. Res. Commun., 86, 1304-1310.
[Reddy 1983a] Reddy, C.C.; Burgess, J.R.; Tu, C.P.D. Isolation and characterization of an anionic glutathione S-transferase from rat liver cytosol (1983), Biochem. Biophys. Res. Commun., 111, 840-846.
[Friedberg 1983] Friedberg, T.; Milbert, U.; Bentley, P.; Guenther, T.M.; Oesch, F. Purification and characterization of a new cytosolic glutathione S-transferase (glutathione S-transferase X) from rat liver (1983), Biochem. J., 215, 617-625.
[Kraus 1980] Kraus, P. Resolution, purification and some properties of three glutathione transferases from rat liver mitochondria (1980), Hoppe-Seyler's Z. Physiol. Chem., 361, 9-15.
[Wongsantichon 2003] Wongsantichon, J.; Harnnoi, T.; Ketterman, A.J. A sensitive core region in the structure of glutathione S-transferases (2003), Biochem. J., 373, 759-765.
[Vararattanavech 2006] Vararattanavech, A.; Prommeenate, P.; Ketterman, A.J. The structural roles of a conserved small hydrophobic core in the active site and an ionic bridge in domain I of Delta class glutathione S-transferase (2006), Biochem. J., 393, 89-95.
[Misquitta 2005] Misquitta, S.A.; Colman, R.F. Communication between the two active sites of glutathione S-transferase A1-1, probed using wild-type-mutant heterodimers (2005), Biochemistry, 44, 8608-8619.
[Wongtrakul 2005] Wongtrakul, J.; Sramala, I.; Prapanthadara, L.A.; Ketterman, A.J. Intra-subunit residue interactions from the protein surface to the active site of glutathione S-transferase AdGSTD3-3 impact on structure and enzyme properties (2005), Insect Biochem. Mol. Biol., 35, 197-205.
[Wongsantichon 2006] Wongsantichon, J.; Yuvaniyama, J.; Ketterman, A.J. Crystallization and preliminary X-ray crystallographic analysis of a highly stable mutant V107A of glutathione transferase from Anopheles dirus in complex with glutathione (2006), Acta Crystallogr. Sect. F, 62, 310-312.
[O'Sullivan 2006] O'Sullivan, S.M.; McCarthy, R.M.; Vargo, M.A.; Colman, R.F.; Sheehan, D. Chemical modification at subunit 1 of rat kidney alpha class glutathione transferase with 2,3,5,6-tetrachloro-1,4-benzoquinone: close structural connectivity between glutathione conjugation activity and non-substrate ligand binding (2006), Biochem. Pharmacol., 71, 1629-1636.
[Hearne 2006] Hearne, J.L.; Colman, R.F. Catalytically active monomer of class mu glutathione transferase from rat (2006), Biochemistry, 45, 5974-5984.
[Letelier 2006] Letelier, M.E.; Martinez, M.; Gonzalez-Lira, V.; Faundez, M.; Aracena-Parks, P. Inhibition of cytosolic glutathione S-transferase activity from rat liver by copper (2006), Chem. Biol. Interact., 164, 39-48.
[Griswold 2006] Griswold, K.E.; Aiyappan, N.S.; Iverson, B.L.; Georgiou, G. The evolution of catalytic efficiency and substrate promiscuity in human theta class 1-1 glutathione transferase (2006), J. Mol. Biol., 364, 400-410.
[Cannady 2006] Cannady, E.A.; Chien, C.; Jones, T.M.; Borel, A.G. In vitro metabolism of the epoxide substructure of cryptophycins by cytosolic glutathione S-transferase: species differences and stereoselectivity (2006), Xenobiotica, 36, 659-670.
[Torres-Rivera 2008a] Torres-Rivera, A.; Landa, A. Glutathione transferases from parasites: a biochemical view (2008), Acta Trop., 105, 99-112.
[Kurtovic 2008a] Kurtovic, S.; Grehn, L.; Karlsson, A.; Hellman, U.; Mannervik, B. Glutathione transferase activity with a novel substrate mimics the activation of the prodrug azathioprine (2008), Anal. Biochem., 375, 339-344.
[Lerksuthirat 2008] Lerksuthirat, T.; Ketterman, A.J. Characterization of putative hydrophobic substrate binding site residues of a Delta class glutathione transferase from Anopheles dirus (2008), Arch. Biochem. Biophys., 479, 97-103.
[Busenlehner 2007] Busenlehner, L.S.; Alander, J.; Jegerscoehld, C.; Holm, P.J.; Bhakat, P.; Hebert, H.; Morgenstern, R.; Armstrong, R.N. Location of substrate binding sites within the integral membrane protein microsomal glutathione transferase-1 (2007), Biochemistry, 46, 2812-2822.
[Kurtovic 2008b] Kurtovic, S.; Shokeer, A.; Mannervik, B. Diverging catalytic capacities and selectivity profiles with haloalkane substrates of chimeric alpha class glutathione transferases (2008), Protein Eng. Des. Sel., 21, 329-341.
[Alander 2009] Alander, J.; Lengqvist, J.; Holm, P.J.; Svensson, R.; Gerbaux, P.; Heuvel, R.H.; Hebert, H.; Griffiths, W.J.; Armstrong, R.N.; Morgenstern, R. Microsomal glutathione transferase 1 exhibits one-third-of-the-sites-reactivity towards glutathione (2009), Arch. Biochem. Biophys., 487, 42-48.
[Wongsantichon 2010] Wongsantichon, J.; Robinson, R.C.; Ketterman, A.J. Structural contributions of delta class glutathione transferase active site residues to catalysis (2010), Biochem. J., 428, 25-32.
[Shokeer 2010] Shokeer, A.; Mannervik, B. Residue 234 is a master switch of the alternative-substrate activity profile of human and rodent theta class glutathione transferase T1-1 (2010), Biochim. Biophys. Acta, 1800, 466-473.
[Letelier 2010] Letelier, M.E.; Molina-Berrios, A.; Cortes-Troncoso, J.; Jara-Sandoval, J.A.; Mueller, A.; Aracena-Parks, P. Comparative effects of superoxide anion and hydrogen peroxide on microsomal and cytosolic glutathione S-transferase activities of rat liver (2010), Biol. Trace Elem. Res., 134, 203-211.
[Appiah-Opong 2009] Appiah-Opong, R.; Commandeur, J.N.; Istyastono, E.; Bogaards, J.J.; Vermeulen, N.P. Inhibition of human glutathione S-transferases by curcumin and analogues (2009), Xenobiotica, 39, 302-311.
[Imaizumi 2011] Imaizumi, N.; Aniya, Y. The role of a membrane-bound glutathione transferase in the peroxynitrite-induced mitochondrial permeability transition pore: formation of a disulfide-linked protein complex (2011), Arch. Biochem. Biophys., 516, 160-172.
[Fabrini 2011] Fabrini, R.; Bocedi, A.; Dawood, K.F.; Turella, P.; Stella, L.; Parker, M.W.; Pedersen, J.Z.; Federici, G.; Antonini, G.; Ricci, G. The extended catalysis of glutathione transferase (2011), FEBS Lett., 585, 341-345.
[Dobritzsch 2020] Dobritzsch, D.; Grancharov, K.; Hermsen, C.; Krauss, G.J.; Schaumloeffel, D. Inhibitory effect of metals on animal and plant glutathione transferases (2020), J. Trace Elem. Med. Biol., 57, 48-56 .
[Heydel 2019] Heydel, J.M.; Menetrier, F.; Belloir, C.; Canon, F.; Faure, P.; Lirussi, F.; Chavanne, E.; Saliou, J.M.; Artur, Y.; Canivenc-Lavier, M.C.; Briand, L.; Neiers, F. Characterization of rat glutathione transferases in olfactory epithelium and mucus (2019), PLoS ONE, 14, e0220259 .